Organism: Yersinia pseudotuberculosis serotype O:3 (strain YPIII)

Member: 8-amino-7-oxononanoate synthase, gene bioF (YPK_2930), UniProt B1JSS3, EC 2.3.1.47
  6-carboxyhexanoyl-[ACP] + L-alanine + H(+) = (8S)-8-amino-7-oxononanoate + holo-[ACP] + CO2 [RHEA:42288]
  Cofactors: pyridoxal 5'-phosphate
  Function: Catalyzes the decarboxylative condensation of pimeloyl-[acyl-carrier protein] and L-alanine to produce 8-amino-7-oxononanoate (AON), [acyl-carrier protein], and carbon dioxide.
  Evidence for the pathway: by sequence model
Member: Pimeloyl-[acyl-carrier protein] methyl ester esterase, gene bioH (YPK_0165), UniProt B1JHZ5, EC 3.1.1.85
  6-carboxyhexanoyl-[ACP] methyl ester + H2O = 6-carboxyhexanoyl-[ACP] + methanol + H(+) [RHEA:42700]
  Location: Cytoplasm
  Function: The physiological role of BioH is to remove the methyl group introduced by BioC when the pimeloyl moiety is complete. It allows to synthesize pimeloyl-ACP via the fatty acid synthetic pathway through the hydrolysis of the ester bonds of pimeloyl-ACP esters.
  Evidence for the pathway: by sequence model

Sub-pathway: biotin from 7,8-diaminononanoate
Step 2 of 2: Biotin synthase, gene bioB (YPK_2931), UniProt B1JSS4, EC 2.8.1.6
  (4R,5S)-dethiobiotin + (sulfur carrier)-SH + 2 reduced [2Fe-2S]-[ferredoxin] + 2 S-adenosyl-L-methionine = (sulfur carrier)-H + biotin + 2 5'-deoxyadenosine + 2 L-methionine + 2 oxidized [2Fe-2S]-[ferredoxin] [RHEA:22060]
  Cofactors: [4Fe-4S] cluster, [2Fe-2S] cluster
  Function: Catalyzes the conversion of dethiobiotin (DTB) to biotin by the insertion of a sulfur atom into dethiobiotin via a radical-based mechanism.
  Evidence for the pathway: by sequence model

Pathway: biotin biosynthesis (cofactor biosynthesis) in Yersinia pseudotuberculosis serotype O:3 (strain YPIII).
